phosphoinositides
Metabolism Regulation Maps. Organism: Homo sapiens.

Reactions and influences:
1. EGF + EGFR => EGF:EGFR
2. EGF:EGFR => 2xEGF:2xEGFR
3. 2xEGF:2xEGFR => 2xEGF:2xEGFR {phosphorylated} (catalysed by 2xEGF:2xEGFR)
4. GRB2:GAB1 => GRB2:GAB1 {phosphorylated} (catalysed by 2xEGF:2xEGFR {phosphorylated})
5. PI3Kalpha + GRB2:GAB1 {phosphorylated} => GAB1 {phosphorylated}:GRB2:PI3Kalpha
6. PI(4,5)P2 => PI(3,4,5)P3 (catalysed by GAB1 {phosphorylated}:GRB2:PI3Kalpha)
7. PI(3,4,5)P3 => PI(4,5)P2 (catalysed by PTEN)
8. PI(3,4,5)P3 => PI(3,4)P2 (catalysed by INPP5F or INPP5B or SYNJ1/2 or SHIP1/2)
9. PI(3,4)P2 => PI4P (catalysed by PTEN)
10. PI(3,4)P2 => PI3P (catalysed by INPP4A/B)
11. GRB2 + GAB1 => GRB2:GAB1

Genes: EGF, EGFR, GRB2, GAB1, PIK3CA, PIK3R1, PIK3R2, PIK3R3, INPP5D, INPPL1, SYNJ1, SYNJ2, INPP5B, INPP5F, PTEN, INPP4A, INPP4B

Small molecules and drugs: PI(4,5)P2, PI(3,4,5)P3, PI3P, PI4P, PI(3,4)P2